A human disease entry

Genes
  (XPA) XPA (XPA, DNA damage recognition and repair factor)
  (XPB) ERCC3 (ERCC excision repair 3, TFIIH core complex helicase subunit)
  (XPC) XPC (XPC complex subunit, DNA damage recognition and repair factor)
  (XPD) ERCC2 (ERCC excision repair 2, TFIIH core complex helicase subunit)
  (XPE) DDB2 (damage specific DNA binding protein 2)
  (XPF) ERCC4 (ERCC excision repair 4, endonuclease catalytic subunit)
  (XPG) ERCC5 (ERCC excision repair 5, endonuclease)
  (XPJ) GTF2H4 (general transcription factor IIH subunit 4)
  (XPV) POLH (DNA polymerase eta)

Pathways
  Nucleotide excision repair (hsa03420)

Networks
  Nucleotide excision repair (nt06502)
  Interstrand crosslink repair (nt06508)

Name of this disease: Xeroderma pigmentosum
KEGG disease H01428
Category: Congenital malformation

Xeroderma pigmentosum (XP) is a rare autosomal-inherited, skin and neurodegenerative disease in which exposure to sunlight can result in a high incidence of skin and mucous membrane cancer. XP is classified into eight genetic complementation groups by the present. In this inside, 7 groups from the XP-A group to the G group show the abnormality in nucleotide excision repair (NER). The symptoms of XP begin in early life. Severe sunburn and blistering occurs in a half of patients, and all show early extensive freckling. Cancer incidence for individuals with XP under 20 years of age is 2,000 times as high as incidence in the general population. Neurodegeneration can be correlated with mutations in specific XP genes (XPA, ERCC3, ERCC2 and ERCC5).

Parent group
  Disorders of nucleotide excision repair

Classification
  Human diseases in ICD-11 classification > 20 Developmental anomalies > Multiple developmental anomalies or syndromes > LD27  Syndromes with skin or mucosal anomalies as a major feature
  Pathway-based classification of diseases > Replication, repair and transcription > nt06502  Nucleotide excision repair
  Pathway-based classification of diseases > Replication, repair and transcription > nt06508  Interstrand crosslink repair

Comment
  Disorder of DNA repair system

Cross-references
  ICD-11: LD27.1
  MeSH: D014983
  OMIM: 278700 610651 278720 278730 278740 278760 278780 621435 278750

References
  Cleaver JE et al. Disorders of nucleotide excision repair: the genetic and molecular basis of heterogeneity. Nat Rev Genet 10:756-68 (2009) doi:10.1038/nrg2663
  Tanaka K et al. Analysis of a human DNA excision repair gene involved in group A xeroderma pigmentosum and containing a zinc-finger domain. Nature 348:73-6 (1990) PMID:2234061 [XPA]
  Weeda G et al. A presumed DNA helicase encoded by ERCC-3 is involved in the human repair disorders xeroderma pigmentosum and Cockayne's syndrome. Cell 62:777-91 (1990) PMID:2167179 [XPB]
  Li L et al. Characterization of molecular defects in xeroderma pigmentosum group C. Nat Genet 5:413-7 (1993) PMID:8298653 [XPC]
  Frederick GD et al. Structural and mutational analysis of the xeroderma pigmentosum group D (XPD) gene. Hum Mol Genet 3:1783-8 (1994) PMID:7849702 [XPD]
  Nichols AF et al. Mutations specific to the xeroderma pigmentosum group E Ddb- phenotype. J Biol Chem 271:24317-20 (1996) PMID:8798680 [XPE]
  Sijbers AM et al. Xeroderma pigmentosum group F caused by a defect in a structure-specific DNA repair endonuclease. Cell 86:811-22 (1996) PMID:8797827 [XPF]
  Nouspikel T and Clarkson SG. Mutations that disable the DNA repair gene XPG in a xeroderma pigmentosum group G patient. Hum Mol Genet 3:963-7 (1994) PMID:7951246 [XPG]
  Fassihi H et al. XP-J, a ninth xeroderma pigmentosum complementation group, results from mutations in GTF2H4, encoding TFIIH-p52 subunit. J Clin Invest 135:195731 (2025) PMID:40924475 [XPJ]
  Masutani C et al. The XPV (xeroderma pigmentosum variant) gene encodes human DNA polymerase eta. Nature 399:700-4 (1999) PMID:10385124 [XPV]
